Reaction: NADH + H+ + 4-Methyl-2-oxopentanoate <-> NAD+ + D-2-Hydroxyisocaproate (SABIO-RK)

Halobacterium mediterranei: D-2-hydroxyacid dehydrogenase (NAD+) (EC 1.1.1.345), ddh (Q2VEQ7). Source: A new D-2-hydroxyacid dehydrogenase with dual coenzyme-specificity from Haloferax mediterranei, sequence analysis and heterologous overexpression (PMID 17049749).
  4-Methyl-2-oxopentanoate + NADH + H+ => NAD+ + D-2-Hydroxyisocaproate; rate law Michaelis-Menten; recombinant; pH 8.5, 40 °C; Km(4-Methyl-2-oxopentanoate) 0.0139 ± 0.0017 M, Vmax/Km(4-Methyl-2-oxopentanoate) 1.133 ± 0.06667 s^-1 g^-1, Vmax 1.567e-05 ± 1e-06 katal g^-1, concentration(4-Methyl-2-oxopentanoate) 0.001 to 0.03 M, concentration(NADH) 0.0003 M
  4-Methyl-2-oxopentanoate + NADH + H+ => NAD+ + D-2-Hydroxyisocaproate; rate law Michaelis-Menten; recombinant; pH 8.5, 40 °C; concentration(NADH) 2e-05 to 0.0003 M, Km(NADH) 0.000233 ± 1.4e-05 M, concentration(4-Methyl-2-oxopentanoate) 0.025 M, Vmax/Km(NADH) 80.83 ± 2.333 s^-1 g^-1, Vmax 1.883e-05 ± 6.667e-07 katal g^-1
Lactobacillus delbrueckii subsp. bulgaricus: With NAD(+) or NADP(+) as acceptor (EC 1.1.1), ldhA (P26297). Source: D-2-hydroxy-4-methylvalerate dehydrogenase from Lactobacillus delbrueckii subsp. bulgaricus. II. Mutagenic analysis of catalytically important residues (PMID 9063466).
  NADH + 4-Methyl-2-oxopentanoate + H+ => NAD+ + D-2-Hydroxyisocaproate; rate law Substrate inhibition; recombinant; pH 5, 25 °C; kcat/Km(4-Methyl-2-oxopentanoate) 5.2e+06 M^-1 s^-1, Km(4-Methyl-2-oxopentanoate) 2.5e-05 M, kcat 130 s^-1, Ki(4-Methyl-2-oxopentanoate) 0.00018 M
  NADH + 4-Methyl-2-oxopentanoate + H+ => D-2-Hydroxyisocaproate + NAD+; rate law Substrate inhibition; recombinant; pH 5.5, 25 °C; kcat 128 s^-1, Ki(4-Methyl-2-oxopentanoate) 0.00024 M, Km(4-Methyl-2-oxopentanoate) 3e-05 M, kcat/Km(4-Methyl-2-oxopentanoate) 4.3e+06 M^-1 s^-1
  H+ + NADH + 4-Methyl-2-oxopentanoate => NAD+ + D-2-Hydroxyisocaproate; rate law Substrate inhibition; recombinant; pH 6, 25 °C; Km(4-Methyl-2-oxopentanoate) 3e-05 M, Ki(4-Methyl-2-oxopentanoate) 0.000306 M, kcat/Km(4-Methyl-2-oxopentanoate) 3.4e+06 M^-1 s^-1, kcat 102 s^-1
  4-Methyl-2-oxopentanoate + H+ + NADH => D-2-Hydroxyisocaproate + NAD+; rate law Substrate inhibition; recombinant; pH 6.5, 25 °C; Ki(4-Methyl-2-oxopentanoate) 0.0011 M, kcat/Km(4-Methyl-2-oxopentanoate) 2.8e+06 M^-1 s^-1, Km(4-Methyl-2-oxopentanoate) 2.5e-05 M, kcat 170 s^-1
  H+ + NADH + 4-Methyl-2-oxopentanoate => D-2-Hydroxyisocaproate + NAD+
  NADH + 4-Methyl-2-oxopentanoate + H+ => NAD+ + D-2-Hydroxyisocaproate
  H+ + 4-Methyl-2-oxopentanoate + NADH => D-2-Hydroxyisocaproate + NAD+
  H+ + 4-Methyl-2-oxopentanoate + NADH => NAD+ + D-2-Hydroxyisocaproate
  NADH + H+ + 4-Methyl-2-oxopentanoate => D-2-Hydroxyisocaproate + NAD+
  NADH + H+ + 4-Methyl-2-oxopentanoate => NAD+ + D-2-Hydroxyisocaproate
  4-Methyl-2-oxopentanoate + H+ + NADH => D-2-Hydroxyisocaproate + NAD+
  4-Methyl-2-oxopentanoate + NADH + H+ => NAD+ + D-2-Hydroxyisocaproate
  H+ + NADH + 4-Methyl-2-oxopentanoate => NAD+ + D-2-Hydroxyisocaproate
  H+ + 4-Methyl-2-oxopentanoate + NADH => NAD+ + D-2-Hydroxyisocaproate; recombinant; pH 6.5, 25 °C; Kd(NADH) 2e-07 M, Km(NADH) 7e-06 M
  4-Methyl-2-oxopentanoate + NADH + H+ => D-2-Hydroxyisocaproate + NAD+
  NADH + 4-Methyl-2-oxopentanoate + H+ => D-2-Hydroxyisocaproate + NAD+
  4-Methyl-2-oxopentanoate + H+ + NADH => NAD+ + D-2-Hydroxyisocaproate